EC 5.4.99.5: chorismate mutase (BRENDA) (part 6 of 6)
Reaction: chorismate = prephenate

Protein in Globodera rostochiensis: cm-1 (B6C761) (isozyme CM-1; pathotype Ro1) [Lu 2008]; cm-1 (B6C761) [Yu 2011]
Substrates and products in Globodera rostochiensis: Chorismate -> Prephenate [Lu 2008, Yu 2011]
Activators (+) in Globodera rostochiensis: arabinose (expression can be induced by arabinose under the control of the araBAD promoter) [Lu 2008]
Source tissue in Globodera rostochiensis: esophageal gland [Lu 2008]
Variants in Globodera rostochiensis: Gr-cm-1-IRII, generated by retention of intron 2 of the Gr-cm-1 pre-mRNA through alternative splicing encodes a truncated protein (GR-CM-1t) lacking the chorismate mutase domain with no activity [Lu 2008]
Subunits in Globodera rostochiensis: homodimer (recombinant enzyme, low-temperature SDS-PAGE) [Lu 2008]
Molecular weight in Globodera rostochiensis: 30110 Da (predicted from amino acid sequence) [Lu 2008]
Cloning in Globodera rostochiensis: expressed in Escherichia coli strain BL21 [Lu 2008]
Names used in Globodera rostochiensis: CM-1 (isozyme) [Lu 2008]

Protein in Paraburkholderia phymatum: Bphy_7813 (B2JYH9) (i.e. Paraburkholderia phymatum, identified from root-nodule isolates from tropical legumes and is capable of symbiotic nitrogen fixation with the legumes Machaerium lunatum and Mimosa pudica) [Asojo 2018a]
Natural substrates and products in Paraburkholderia phymatum: Chorismate -> Prephenate [Asojo 2018a]
Function in Paraburkholderia phymatum: evolution (there are two classes of chorismate mutase: AroQ and AroH. The bacterial subclass AroQgamma has reported roles in virulence. Chorismate mutase from Burkholderia phymatum has the prototypical AroQgamma topology and retains the characteristic chorismate mutase active site) [Asojo 2018a]; the enzyme is a chorismate mutase with AroQgamma topology, enzyme structure analysis, enzyme topology, and conserved residues in the substrate-binding sites of chorismate mutase, overview [Asojo 2018a]
Subunits in Paraburkholderia phymatum: the enzyme is a chorismate mutases with AroQgamma topology [Asojo 2018a]
Crystal structure in Paraburkholderia phymatum: purified recombinant enzyme, sitting drop vapor diffusion method, mixing of 400 nl of 22.4 mg/ml protein in 20 mM HEPES, pH 7.0, 300 mM NaCl, 5% glycerol, and 1 mM TCEP, with 400 nl reservoir solution containing 20% w/v PEG 3350, 200 mM ammonium formate, pH 6.6, and equilibration against 0.08 ml of reservoir solution, X-ray diffraction structure determination and analysis at 1.95 A resolution [Asojo 2018a]
Cloning in Paraburkholderia phymatum: gene Bphy_7813, recombinant expression of His-tagged enzyme in Escherichia coli strain BL21(DE3)-R3 Rosetta [Asojo 2018a]
Purification in Paraburkholderia phymatum: recombinant His-tagged enzyme from Escherichia coli strain BL21(DE3)-R3 Rosetta by nickel affinity chromatography, gel filtration, and ultrafiltration [Asojo 2018a]
Names used in Paraburkholderia phymatum: AroQ [Asojo 2018a]; Bphy_7813 [Asojo 2018a]

Protein in Penicillium chrysogenum: 2 enzyme forms: CM1 and CM3 [Woodin 1973b]
Substrates and products in Penicillium chrysogenum: Chorismate -> Prephenate [Woodin 1973b]
Activators (+) in Penicillium chrysogenum: 3,4-dimethoxycinnamic acid (enzyme form CM1 is unaffected) [Woodin 1973b]; caffeic acid (enzyme form CM3 is activated) [Woodin 1973b]; L-Trp (enzyme form CM1 is activated) [Woodin 1973b]; L-Trp (enzyme form CM3 is activated) [Woodin 1973b]
Inhibitors (-) in Penicillium chrysogenum: caffeic acid (enzyme form CM1 is inhibited) [Woodin 1973b]; L-Phe (enzyme form CM1 is inhibited; enzyme form CM3 is inhibited) [Woodin 1973b]; L-Tyr (enzyme form CM1 is inhibited; enzyme form CM3 is inhibited) [Woodin 1973b]

Protein in Burkholderia thailandensis: BTH_I1596 (Q2SY64) [Asojo 2018b]
Natural substrates and products in Burkholderia thailandensis: Chorismate -> Prephenate [Asojo 2018b]
Function in Burkholderia thailandensis: enzyme structure analysis, enzyme topology, and conserved residues in the substrate-binding sites of chorismate mutase, overview [Asojo 2018b]
Subunits in Burkholderia thailandensis: the high-resolution structure of chorismate mutase is determined in the monoclinic space group P21 with three homodimers per asymmetric unit. The overall structure of each protomer has the prototypical AroQgamma topology and shares conserved binding-cavity residues with other chorismate mutases. The AroQgamma topology is composed entirely of helices connected by short loops [Asojo 2018b]
Crystal structure in Burkholderia thailandensis: purified recombinant enzyme, sitting drop vapor diffusion method, mixing of 400 nl of 20 mg/ml protein in 20 mM HEPES, pH 7.0, 300 mM NaCl, 5% glycerol, and 1 mM TCEP, with 400 nl reservoir solution containing 20% w/v PEG 3350, 200 mM ammonium nitrate, and equilibration against 0.08 ml of reservoir solution, 17°C, X-ray diffraction structure determination and analysis at 2.15 A resolution [Asojo 2018b]
Cloning in Burkholderia thailandensis: gene BTH_I1596, recombinant expression of His-tagged enzyme in Escherichia coli strain BL21(DE3)R3 Rosetta [Asojo 2018b]
Purification in Burkholderia thailandensis: recombinant His-tagged enzyme from Escherichia coli strain BL21(DE3)R3 Rosetta by nickel affinity chromatography, gel filtration, and ultrafiltration [Asojo 2018b]
Names used in Burkholderia thailandensis: AroQ [Asojo 2018b]; BTH_I1596 [Asojo 2018b]

Protein in Neurospora crassa: one enzyme form: CM1 [Woodin 1973b]
Substrates and products in Neurospora crassa: Chorismate -> Prephenate [Woodin 1973b]
Activators (+) in Neurospora crassa: 3,4-dimethoxycinnamic acid (enzyme form CM1 is unaffected) [Woodin 1973b]; L-Trp (activates) [Woodin 1973b]; L-Trp (enzyme form CM1 is activated) [Woodin 1973b]
Inhibitors (-) in Neurospora crassa: caffeic acid (enzyme form CM1 is inhibited) [Woodin 1973b]; L-Phe (enzyme form CM1 is inhibited) [Woodin 1973b]; L-Tyr (enzyme form CM1 is inhibited) [Woodin 1973b]

Protein in Chlamydomonas reinhardtii: studied in [Zurawski 1975]
Substrates and products in Chlamydomonas reinhardtii: Chorismate -> Prephenate [Zurawski 1975]
Inhibitors (-) in Chlamydomonas reinhardtii: L-Phe (Trp reverses inhibition) [Zurawski 1975]; L-Tyr (1.25 mM, 85% inhibition; Trp reverses inhibition) [Zurawski 1975]
KM in Chlamydomonas reinhardtii: 0.46 mM for chorismate [Zurawski 1975]
Specific activity in Chlamydomonas reinhardtii: 0.198 µmol/min/mg [Zurawski 1975]
Molecular weight in Chlamydomonas reinhardtii: 61000 Da (gel filtration) [Zurawski 1975]
Purification in Chlamydomonas reinhardtii: partial [Zurawski 1975]

Protein in Acinetobacter calcoaceticus: bifunctional enzyme: chorismate mutase/prephenate dehydratase [Ahmad 1988]
Substrates and products in Acinetobacter calcoaceticus: Chorismate -> Prephenate [Ahmad 1988]
Inhibitors (-) in Acinetobacter calcoaceticus: L-Phe (poor noncompetitive) [Ahmad 1988]; prephenate (competitive) [Ahmad 1988]
KM in Acinetobacter calcoaceticus: 0.55 mM for chorismate [Ahmad 1988]
Subunits in Acinetobacter calcoaceticus: dimer (2 * 45000, SDS-PAGE) [Ahmad 1988]
Molecular weight in Acinetobacter calcoaceticus: 45000 Da (2 * 45000, SDS-PAGE) [Ahmad 1988]; 91000 Da (gel filtration, in presence of Phe or Tyr a MW of 175000 is measured) [Ahmad 1988]

Protein in Pseudomonas aeruginosa: studied in [Lamb 2011]
Reaction and mechanism in Pseudomonas aeruginosa: Chorismate = prephenate (via near attack conformation and transition state intermediates, reaction mechanism, overview) [Lamb 2011]
Natural substrates and products in Pseudomonas aeruginosa: Chorismate -> Prephenate [Lamb 2011]; isochorismate-pyruvate lyase, PchB EC 4.2.99.21, can also perform the chorismate mutase reaction [Lamb 2011]
Metals and ions in Pseudomonas aeruginosa: chorismate mutase activity is only detected when the Mg2+ is not present in the wild-type active site [Lamb 2011]
Function in Pseudomonas aeruginosa: structure-function relationships of chorismate-utilizing enzymes, structure comparisons, overview [Lamb 2011]; physiological function (isochorismate-pyruvate lyase, PchB EC 4.2.99.21, can also perform a nonphysiological role as a chorismate mutase albeit with considerably lower catalytic efficiency) [Lamb 2011]
Subunits in Pseudomonas aeruginosa: enzyme structure comparisons of isochorismate-pyruvate lyase, PchB, with chorismate mutases, overview [Lamb 2011]

Protein in Mycobacterium tuberculosis H37Rv: studied in [Sasso 2005]; Rv1885c (P9WIB9) (encoded by Rv1885c) [Krengel 2006]; Rv1885c (P9WIB9) [Agrawal 2007, Kim 2006, Okvist 2006]; Rv0948c (P9WIC1) [Kim 2008, Okvist 2009, Sasso 2009]
Natural substrates and products in Mycobacterium tuberculosis H37Rv: Chorismate -> Prephenate [Sasso 2005, Krengel 2006, Agrawal 2007, Kim 2006, Okvist 2006]
Substrates and products in Mycobacterium tuberculosis H37Rv: Chorismate -> Prephenate [Kim 2008, Sasso 2009]; Chorismate -> Prephenate (the enzyme catalyzes the Claisen rearrangement of chorismate to prephenate) [Okvist 2009]

Protein in Meloidogyne incognita: studied in [Huang 2005]
Source tissue in Meloidogyne incognita: esophagus (esophageal gland cell) [Huang 2005]
Cloning in Meloidogyne incognita: expression in a chorismate mutase deficient Escherichia coli mutant [Huang 2005]
Application in Meloidogyne incognita: agriculture (the widespread presence of chorismate mutases in the specialized sedentary endoparasitic nematode species suggests that this multifunctional enzyme may be a key factor in modulating plant parasitism) [Huang 2005]
Names used in Meloidogyne incognita: chorismate mutase [Huang 2005]; MI-CM-1 [Huang 2005]; MI-CM-2 [Huang 2005]

Protein in Heterodera schachtii: Q3LUD9, Q3LUE0 [Vanholme 2009]
Substrates and products in Heterodera schachtii: Chorismate -> Prephenate [Vanholme 2009]
Source tissue in Heterodera schachtii: pharyngeal gland (subventral and dorsal pharyngeal glands) [Vanholme 2009]
Molecular weight in Heterodera schachtii: 27900 Da (calculated from amino acid sequence) [Vanholme 2009]
pI in Heterodera schachtii: 7.7 (calculated from amino acid sequence) [Vanholme 2009]
Names used in Heterodera schachtii: CM1 [Vanholme 2009]; CM2 [Vanholme 2009]

Protein in Meloidogyne javanica: NC30 (Q9XTN9) [Hu 2014]
Reaction and mechanism in Meloidogyne javanica: Chorismate = prephenate (catalytic reaction mechanism, role of conformational dynamics and entropies in enzyme catalysis, overview. Large-scale conformational dynamics make important catalytic contributions to sampling conformational regions in favor of binding the transition state of substrate) [Hu 2014]
Natural substrates and products in Meloidogyne javanica: Chorismate -> Prephenate [Hu 2014]
Function in Meloidogyne javanica: evolution (primitive molten globular enzymes might, like mMjCM, have had substantial advantages in forming stronger transition state interactions, since they could be more effective to explore different conformational states favorable to tighter binding of transition state) [Hu 2014]; wild-type and molten globular chorismate mutase achieve comparable catalytic rates using very different enthalpy/entropy compensations, analysis using ab initio quantum mechanical/molecular mechanical minimum free-energy path method, overview. Site-specific, non-uniform rigidity changes of the enzymes during catalysis. The change of conformational entropy from the ground state to the transition state revealed distinctly contrasting entropy/enthalpy compensations in the dimeric wild-type enzyme and its molten globular monomeric variant. Molecular dynamics simulations [Hu 2014]
Names used in Meloidogyne javanica: MjCM [Hu 2014]; NC30 [Hu 2014]

Protein in Paracidovorax citrulli: studied in [Kim 2020]
Substrates and products in Paracidovorax citrulli: Chorismate <=> Prephenate (the bifunctional enzyme (cf. EC 4.2.1.51) possesses two distinct domains: chorismate mutase and prephenate dehydratase) [Kim 2020]
Function in Paracidovorax citrulli: drug target (potential targets for developing virulence inhibitors against Acidovorax citrulli, a plant pathogenic bacterium that causes bacterial fruit blotch in cucurbit crops) [Kim 2020]; malfunction (Acidovorax citrulli strain lacking the bifunctional chorismate mutase/prephenate dehydratase (CmpAc, cf. EC 4.2.1.51), are significantly less virulent on watermelon in the germinated seed inoculation and leaf infiltration assays. The strain shows reduced twitching halo production and enhanced biofilm formation. the strain is less tolerant to osmotic stress but more tolerant to antibiotics (polymyxin B)) [Kim 2020]; physiological function (key enzyme in the shikimate pathway. It produces aromatic amino acids. Auxotrophic assays demonstrate that the bifunctional chorismate mutase/prephenate dehydratase (CmpAc, cf. EC 4.2.1.51) is required for the biosynthesis of phenylalanine, but not tyrosine. The comparative proteomic analysis revealed that CmpAc is mostly involved in cell wall/membrane/envelop biogenesis) [Kim 2020]
Names used in Paracidovorax citrulli: Chorismate mutase/prephenate dehydratase (bifunctional enzyme, cf. EC 4.2.1.51) [Kim 2020]; CmpAc (bifunctional enzyme, cf. EC 4.2.1.51) [Kim 2020]

Protein in Claviceps sp.: SD 58 [Sproessler 1970]
Substrates and products in Claviceps sp.: Chorismate -> Prephenate [Sproessler 1970]
Activators (+) in Claviceps sp.: L-Trp (activates) [Sproessler 1970]
Inhibitors (-) in Claviceps sp.: L-Phe [Sproessler 1970]; L-Tyr [Sproessler 1970]
Molecular weight in Claviceps sp.: 60000 Da (gel filtration) [Sproessler 1970]

Reaction and mechanism in unnamed organism: Chorismate = prephenate (CMs are extremly versatile enzymes and can be strucurally divided into two major groups: the type I or AroH class, which comprises CMs characterized by a trimericpseudo alpha/beta-barrel structure, and the type II or AroQ class, which comprises CMs, can also be monofunctional, bifunctional (generally fused to another shikimate pathway member), exported, and/or allosterically regulated) [Schneider 2008]
Natural substrates and products in unnamed organism: Chorismate -> Prephenate [Schneider 2008]
Localisation in unnamed organism: extracellular (Rv0948c, the presence of a cleavable signal peptide in Rv1885c strongly suggests that they are exported) [Schneider 2008]
Variants in unnamed organism: CM enzymes, which are not precisely annotated in the original genome sequence of Mycobacterium tuberculosis H37Rv and the subsequent reannotation. In the annotation, two ORFs (Rv0948c and Rv1885) with some similarity to CMs, including the well-known monofunctional periplasmic CM from Erwinia herbicola, are found, although these ORFs are described as conserved hypothetical proteins [Schneider 2008]
Application in unnamed organism: drug development (Since this enzyme is absent from mammals, it represents a promising target for the development of new antimycobacterial drugs, which are needed to combat Mycobacterium tuberculosis, the causative agent of tuberculosis) [Schneider 2008]
Names used in unnamed organism: chorismate mutase [Schneider 2008]

Protein in Hordeum vulgare: studied in [Hu 2009]
Natural substrates and products in Hordeum vulgare: Chorismate -> Prephenate [Hu 2009]
Function in Hordeum vulgare: malfunction (single-cell transient-induced gene silencing of CM1 in mildew resistance locus a (Mla) compromised cells results in increased susceptibility to Blumeria graminis f. sp. hordei) [Hu 2009]
Names used in Hordeum vulgare: chorismate mutase 1 [Hu 2009]; CM1 [Hu 2009]

Protein in [Brevibacterium] flavum: bifunctional enzyme: chorismate mutase/prephenate dehydratase [Shiio 1979]
Substrates and products in [Brevibacterium] flavum: Chorismate -> Prephenate [Shiio 1979]
Subunits in [Brevibacterium] flavum: two different components are detected by gel filtration, component A with MW 250000 and component B with MW 25000. The two components associate reversibly to give an active enzyme complex with MW 320000 [Shiio 1979]
Molecular weight in [Brevibacterium] flavum: 320000 Da (chorismate mutase/prephenate dehydratase, gel filtration) [Shiio 1979]

Protein in Mycobacterium tuberculosis ATCC 25618 / H37Rv: Rv1885c (P9WIB9) (secretory isoform) [Khanapur 2017]
Natural substrates and products in Mycobacterium tuberculosis ATCC 25618 / H37Rv: Chorismate => Prephenate [Khanapur 2017]
Substrates and products in Mycobacterium tuberculosis ATCC 25618 / H37Rv: Chorismate => Prephenate (the rearrangement of chorismate to prephenate is strongly exergonic and essentially irreversible in nature) [Khanapur 2017]; the isozyme encoded by Rv1885c is characterized as a mono-functional chorismate mutase [Khanapur 2017]

Protein in Kitasatospora aureofaciens tue 24: tue 24 [Görisch 1974, Hoare 1982]
Substrates and products in Kitasatospora aureofaciens tue 24: Chorismate -> Prephenate [Görisch 1974]; Chorismate -> Prephenate ((-)-chorismate. No activity with (+)-chorismate) [Hoare 1982]

Protein in Xanthomonas arboricola pv. juglandis: studied in [Assis 2021]
Function in Xanthomonas arboricola pv. juglandis: evolution (chorismate mutase is highly conserved between plant-associated beta and gamma proteobacteria including phytopathogens belonging to the Xanthomonadaceae family) [Assis 2021]; physiological function (key enzyme of the shikimate pathway regulating plant immunity. The secreted chorismate mutase attenuates virulence and walnut blight symptoms) [Assis 2021]

Protein in Claviceps sp. SD 58: SD 58 [Sproessler 1970]
Substrates and products in Claviceps sp. SD 58: Chorismate -> Prephenate [Sproessler 1970]

Protein in Bacillus subtilis 23: strain 23 and its derivatives have 3 distinct enzyme species: CM1, CM2, and CM3. Strain 168 has only the CM3 form. Enzyme forms CM1 and CM2 may represent different aggregation states involving at least one common subunit [Lorence 1967]
Substrates and products in Bacillus subtilis 23: Chorismate -> Prephenate [Lorence 1967]

Protein in Anthophyta: contain 3 isoenzymes with the exception of some closely related Leguminosae [Woodin 1978]
Substrates and products in Anthophyta: Chorismate -> Prephenate [Woodin 1978]

Protein in Avena sativa / Triticum aestivum / Zea mays: studied in [Woodin 1978]
Substrates and products in Avena sativa / Triticum aestivum / Zea mays: Chorismate -> Prephenate [Woodin 1978]

Protein in Dactylis glomerata: Orchard grass [Woodin 1978]
Substrates and products in Dactylis glomerata: Chorismate -> Prephenate [Woodin 1978]

Protein in Nephrolysis sp. / Pinus sp. / Selaginella sp.: 2 isoenzymes: CM1, CM2 [Woodin 1978]
Substrates and products in Nephrolysis sp. / Pinus sp. / Selaginella sp.: Chorismate -> Prephenate [Woodin 1978]

Protein in Escherichia coli JFM-30: studied in [Hediger 2004]
Natural substrates and products in Escherichia coli JFM-30: Chorismate -> Prephenate [Hediger 2004]

Protein in Escherichia coli JM101: studied in [Chavez-Bejar 2008]
Substrates and products in Escherichia coli JM101: Chorismate -> Prephenate [Chavez-Bejar 2008]

Protein in Globodera pallida: F2W4Z1 [Yu 2011]
Substrates and products in Globodera pallida: Chorismate -> Prephenate [Yu 2011]

Protein in Globodera tabacum: F2W4Z4 [Yu 2011]
Substrates and products in Globodera tabacum: Chorismate -> Prephenate [Yu 2011]

Protein in Paraburkholderia phymatum DSM 17167 / CIP 108236 / LMG 21445 / STM815: Bphy_7813 (B2JYH9) (i.e. Paraburkholderia phymatum, identified from root-nodule isolates from tropical legumes and is capable of symbiotic nitrogen fixation with the legumes Machaerium lunatum and Mimosa pudica) [Asojo 2018a]
Natural substrates and products in Paraburkholderia phymatum DSM 17167 / CIP 108236 / LMG 21445 / STM815: Chorismate -> Prephenate [Asojo 2018a]

Protein in Burkholderia thailandensis ATCC 700388 / DSM 13276 / CIP 106301 / E264: BTH_I1596 (Q2SY64) [Asojo 2018b]
Natural substrates and products in Burkholderia thailandensis ATCC 700388 / DSM 13276 / CIP 106301 / E264: Chorismate -> Prephenate [Asojo 2018b]

Protein in Bacillus subtilis 168: aroH (P19080), aroA (P39912) (aroA (P39912): bifunctional enzyme, catalyzes reactions of EC 2.5.1.54 and EC 5.4.99.5) [Pratap 2017]
Natural substrates and products in Bacillus subtilis 168: Chorismate -> Prephenate [Pratap 2017]

Protein in Paracidovorax citrulli KACC17005: studied in [Kim 2020]
Substrates and products in Paracidovorax citrulli KACC17005: Chorismate <=> Prephenate (the bifunctional enzyme (cf. EC 4.2.1.51) possesses two distinct domains: chorismate mutase and prephenate dehydratase) [Kim 2020]

Protein in Pseudomonas sp. / Salmonella enterica subsp. enterica serovar Typhimurium / Xanthomonas campestris: studied in [Davidson 1987b]

Protein in no activity in Corynebacterium diphtheriae / no activity in Mycobacterium leprae / no activity in Nocardia farcinica: studied in [Schneider 2008]

kcat in Triticum urartu: CM spezific activity in Escherichia coli extracts: Control (M. Tuberculosis) Sp act (U/mg) 0.889 Cloned extract/control 1 AroQMt (Rv0948c) Sp act (U/mg) 127.38 Cloned extract/control 143.28 *AroQMt (Rv1885c) Sp act (U/mg) 94.23 Cloned extract/control 105.9. CM specific activity in Escherichia coli cells expressing either the AroQMt or the *AroQMt protein is determined to be, repectively, 143- and 106-fold higher than the enzyme activity obtained for Escherichia coli cells carrying the pET-23a(+) expression vector [Schneider 2008]

Protein in Trichoderma parareesei IMI 113135 / T6: ARO7 (A0A0S0FTT9) (formerly Trichoderma reesei) [Perez 2015]

References:
[Sproessler 1970] Sproessler, B.; Lingens, F. Eigenschaften der Chorismat-Mutase aus verschiedenen Claviceps-Staemmen (1970), Hoppe-Seyler's Z. Physiol. Chem., 351, 448-459.
[Lorence 1967] Lorence, J.H.; Nester, E.W. Multiple molecular forms of chorismate mutase in Bacillus subtilis (1967), Biochemistry, 6, 1541-1553.
[Woodin 1973b] Woodin, T.S.; Nishioka, L. Chorismate mutase isozyme patterns in three fungi (1973), Biochim. Biophys. Acta, 309, 224-231.
[Görisch 1974] Görisch, H.; Lingens, F. Chorismate mutase from Streptomyces. Purification, properties, and subunit structure of the enzyme from Streptomyces aureofaciens Tu 24 (1974), Biochemistry, 13, 3790-3794.
[Zurawski 1975] Zurawski, G.; Brown, K.D. Chorismate mutase of Chlamydomonas reinhardi. Partial purification and some properties (1975), Biochim. Biophys. Acta, 377, 473-481.
[Woodin 1978] Woodin, T.S.; Nishioka, L.; Hsu, A. Comparison of chorismate mutase isozyme patterns in selected plants (1978), Plant Physiol., 61, 949-952.
[Shiio 1979] Shiio, I.; Sugimoto, S. Two components of chorismate mutase in Brevibacterium flavum (1979), J. Biochem., 86, 17-25.
[Hoare 1982] Hoare, J.H.; Berchtold, G.A. Chorismate mutase-catalyzed reaction of (+/-)-chorismic acid (1982), Biochem. Biophys. Res. Commun., 106, 660-662.
[Ahmad 1988] Ahmad, S.; Wilson, A.T.; Jensen, R.A. Chorismate mutase: prephenate dehydratase from Acinetobacter calcoaceticus. Purification, properties and immunological cross-reactivity (1988), Eur. J. Biochem., 176, 69-79.
[Davidson 1987b] Davidson, B.E. Chorismate mutase-prephenate dehydratase from Escherichia coli (1987), Methods Enzymol., 142, 432-439.
[Hediger 2004] Hediger, M.E. Design, synthesis, and evaluation of aza inhibitors of chorismate mutase (2004), Bioorg. Med. Chem., 12, 4995-5010.
[Sasso 2005] Sasso, S.; Ramakrishnan, C.; Gamper, M.; Hilvert, D.; Kast, P. Characterization of the secreted chorismate mutase from the pathogen Mycobacterium tuberculosis (2005), FEBS J., 272, 375-389.
[Huang 2005] Huang, G.; Dong, R.; Allen, R.; Davis, E.L.; Baum, T.J.; Hussey, R.S. Two chorismate mutase genes from the root-knot nematode Meloidogyne incognita (2005), Mol. Plant Pathol., 6, 23-30.
[Krengel 2006] Krengel, U.; Dey, R.; Sasso, S.; Okvist, M.; Ramakrishnan, C.; Kast, P. Preliminary X-ray crystallographic analysis of the secreted chorismate mutase from Mycobacterium tuberculosis: a tricky crystallization problem solved (2006), Acta Crystallogr. Sect. F, 62, 441-445.
[Agrawal 2007] Agrawal, H.; Kumar, A.; Bal, N.C.; Siddiqi, M.I.; Arora, A. Ligand based virtual screening and biological evaluation of inhibitors of chorismate mutase (Rv1885c) from Mycobacterium tuberculosis H37Rv (2007), Bioorg. Med. Chem. Lett., 17, 3053-3058.
[Kim 2006] Kim, S.K.; Reddy, S.K.; Nelson, B.C.; Vasquez, G.B.; Davis, A.; Howard, A.J.; Patterson, S.; Gilliland, G.L.; Ladner, J.E.; Reddy, P.T. Biochemical and structural characterization of the secreted chorismate mutase (Rv1885c) from Mycobacterium tuberculosis H37Rv: an *AroQ enzyme not regulated by the aromatic amino acids (2006), J. Bacteriol., 188, 8638-8648.
[Schneider 2008] Schneider, C.Z.; Parish, T.; Basso, L.A.; Santos, D.S. The two chorismate mutases from both Mycobacterium tuberculosis and Mycobacterium smegmatis: biochemical analysis and limited regulation of promoter activity by aromatic amino acids (2008), J. Bacteriol., 190, 122-134.
[Okvist 2006] Okvist, M.; Dey, R.; Sasso, S.; Grahn, E.; Kast, P.; Krengel, U. 1.6 A crystal structure of the secreted chorismate mutase from Mycobacterium tuberculosis: novel fold topology revealed (2006), J. Mol. Biol., 357, 1483-1499.
[Chavez-Bejar 2008] Chavez-Bejar, M.I.; Lara, A.R.; Lopez, H.; Hernandez-Chavez, G.; Martinez, A.; Ramirez, O.T.; Bolivar, F.; Gosset, G. Metabolic engineering of Escherichia coli for L-tyrosine production by expression of genes coding for the chorismate mutase domain of the native chorismate mutase-prephenate dehydratase and a cyclohexadienyl dehydrogenase from Zymomonas mobilis (2008), Appl. Environ. Microbiol., 74, 3284-3290.
[Kim 2008] Kim, S.K.; Reddy, S.K.; Nelson, B.C.; Robinson, H.; Reddy, P.T.; Ladner, J.E. A comparative biochemical and structural analysis of the intracellular chorismate mutase (Rv0948c) from Mycobacterium tuberculosis H(37)R(v) and the secreted chorismate mutase (y2828) from Yersinia pestis (2008), FEBS J., 275, 4824-4835.
[Lu 2008] Lu, S.W.; Tian, D.; Borchardt-Wier, H.B.; Wang, X. Alternative splicing: A novel mechanism of regulation identified in the chorismate mutase gene of the potato cyst nematode Globodera rostochiensis (2008), Mol. Biochem. Parasitol., 162, 1-15.
[Okvist 2009] Okvist, M.; Sasso, S.; Roderer, K.; Kast, P.; Krengel, U. A novel noncovalent complex of chorismate mutase and DAHP synthase from Mycobacterium tuberculosis: protein purification, crystallization and X-ray diffraction analysis (2009), Acta Crystallogr. Sect. F, 65, 1048-1052.
[Sasso 2009] Sasso, S.; Okvist, M.; Roderer, K.; Gamper, M.; Codoni, G.; Krengel, U.; Kast, P. Structure and function of a complex between chorismate mutase and DAHP synthase: efficiency boost for the junior partner (2009), EMBO J., 28, 2128-2142.
[Hu 2009] Hu, P.; Meng, Y.; Wise, R.P. Functional contribution of chorismate synthase, anthranilate synthase, and chorismate mutase to penetration resistance in barley-powdery mildew interactions (2009), Mol. Plant Microbe Interact., 22, 311-320.
[Vanholme 2009] Vanholme, B.; Kast, P.; Haegeman, A.; Jacob, J.; Grunewald, W.; Gheysen, G. Structural and functional investigation of a secreted chorismate mutase from the plant-parasitic nematode Heterodera schachtii in the context of related enzymes from diverse origins (2009), Mol. Plant Pathol., 10, 189-200.
[Yu 2011] Yu, H.; Chronis, D.; Lu, S.; Wang, X. Chorismate mutase: An alternatively spliced parasitism gene and a diagnostic marker for three important Globodera nematode species (2011), Eur. J. Plant Pathol., 129, 89-102.
[Lamb 2011] Lamb, A.L. Pericyclic reactions catalyzed by chorismate-utilizing enzymes (2011), Biochemistry, 50, 7476-7483.
[Asojo 2018a] Asojo, O.; Subramanian, S.; Abendroth, J.; Exley, I.; Lorimer, D.; Edwards, T.; Myler, P. Crystal structure of chorismate mutase from Burkholderia phymatum (2018), Acta Crystallogr. Sect. F, 74, 187-192 .
[Asojo 2018b] Asojo, O.; Dranow, D.; Serbzhinskiy, D.; Subramanian, S.; Staker, B.; Edwards, T.; Myler, P. Crystal structure of chorismate mutase from Burkholderia thailandensis (2018), Acta Crystallogr. Sect. F, 74, 294-299 .
[Khanapur 2017] Khanapur, M.; Alvala, M.; Prabhakar, M.; Shiva Kumar, K.; Edwin, R.K.; Sri Saranya, P.S.; Patel, R.K.; Bulusu, G.; Misra, P.; Pal, M. Mycobacterium tuberculosis chorismate mutase a potential target for TB (2017), Bioorg. Med. Chem., 25, 1725-1736 .
[Perez 2015] Perez, E.; Rubio, M.B.; Cardoza, R.E.; Gutierrez, S.; Bettiol, W.; Monte, E.; Hermosa, R. The importance of chorismate mutase in the biocontrol potential of Trichoderma parareesei (2015), Front. Microbiol., 6, 1181 .
[Hu 2014] Hu, H. Wild-type and molten globular chorismate mutase achieve comparable catalytic rates using very different enthalpy/entropy compensations (2014), Sci. China Chem., 57, 156-164 .
[Pratap 2017] Pratap, S.; Dev, A.; Kumar, V.; Yadav, R.; Narwal, M.; Tomar, S.; Kumar, P. Structure of chorismate mutase-like domain of DAHPS from Bacillus subtilis complexed with novel inhibitor reveals conformational plasticity of active site (2017), Sci. Rep., 7, 6364 .
[Kim 2020] Kim, M.; Lee, J.; Heo, L.; Han, S.W. Putative bifunctional chorismate mutase/prephenate dehydratase contributes to the virulence of Acidovorax citrulli (2020), Front. Plant Sci., 11, 569552.
[Assis 2021] Assis, R.A.B.; Sagawa, C.H.D.; Zaini, P.A.; Saxe, H.J.; Wilmarth, P.A.; Phinney, B.S.; Salemi, M.; Moreira, L.M.; Dandekar, A.M. A secreted chorismate mutase from Xanthomonas arboricola pv. juglandis attenuates virulence and walnut blight symptoms (2021), Int. J. Mol. Sci., 22, 10374.